Reaction: (+/-)-4-Mercapto-4-methyl-2-pentanol + pyruvate + NH4(+) = S-(4-hydroxy-2-methylpentan-2-yl)-L-cysteine + H2O
Mass and charge balanced.

The same reaction in each source database:
- MetaCyc: S-(4-hydroxy-2-methylpentan-2-yl)-L-cysteine + H2O => 4-methyl-4-sulfanylpentan-2-ol + pyruvate + ammonium
- ModelSEED: H2O + 4-methyl-4-sulfanylpentan-2-ol-[Cys] conjugate = NH3 + Pyruvate + 4-methyl-4-sulfanylpentan-2-ol

Names: cysteine-S-conjugate beta-lyase
EC numbers: 4.4.1.13 (cysteine-S-conjugate beta-lyase)
Source identifiers: MetaCyc RXN-19556, ModelSEED rxn43722
MetaNetX MNXR185331
